ATP11C (ATPase, class VI, type 11C)
Signalling relations curated in SPIKE. Organism: Homo sapiens.

Upstream: ATM regulates (effect not stated) ATP11C by phosphorylation [Matsuoka 2007, PMID 17525332]